# UBXN8
Organism: Homo sapiens
Identifier: O00124
Protein name: UBX domain-containing protein 8

Regulation collected from pathway and interaction resources:
MYC (Myc proto-oncogene protein) activates UBXN8 [SPIKE; PMID 17093053]

Intercellular roles and location: intracellular, transmembrane